Regulator: AGR2 (anterior gradient 2, protein disulphide isomerase family member)
Species: Homo sapiens
Database: CollecTRI2
Regulator class: other regulator or complex
Content: signed links from curated resources and from text mining of abstracts (ExTRI2); counts in brackets are statements of an increase or a decrease

Activated targets (2):
- AREG (amphiregulin): GOA; PMID 22184114
- CDX2 (caudal type homeobox 2): GOA; PMID 22184114
